Interplay between cysteine protease activation and mitochondrial deteriorating processes in MS myelin degeneration
Cysteine Proteases and Mitochondrial Instability: A Possible Vicious Cycle in MS Myelin?. Anthony Poerwoatmodjo, et al. Front Cell Neurosci. 2020;14:612383. PMC7736044, F1

Interplay between cysteine protease activation and mitochondrial deteriorating processes in MS myelin degeneration. (A) graphical depiction of the AMS in physiological conditions (Micu et al., ). The action potential (1) is sensed by Ca2+ channels which via a ryanodine receptor-dependent mechanism mobilize the axoplasmic Ca2+ reserves. Ca2+ triggers vesicle fusion and glutamate release (2). Glutamate activates NMDA-Rs promoting myelinic Ca2+ influx and glycolysis processes. This sequence of events leads to pyruvate and lactate production (3). Lactate is ultimately transported to the axon to metabolically assist axonal mitochondria. (B) In pathological conditions, excessive Ca2+ myelinic influx is promoted via altered stimulation of NMDA receptors (Micu et al., ). Possible players involved in such effect are: (a) an altered Na+ homeostasis, where augmented extracellular Na+ may lead to intra-axonal aberrant processes that promote Ca2+ influx (Craner et al., ); (b) altered Ca2+ mobilization inside the axoplasmic reticulum (Micu et al., ) and (c) the presence of subtle axonal nanoruptures which make axonal cylinder permeable to Ca2+ (Witte et al., ). Irrespective of the mechanism by which altered Ca2+ entrance in the myelin is triggered, such phenomenon (1) may lead to a consequent activation of PADs (2). PADs citrullinate myelin proteins (e.g., MBP). Myelin degenerative processes together with citrullination of MBP promote biochemically altered (highly immunogenic) debris formation (3). (C) Summary of the principal pathways by which cysteine proteases (blue pathway) and dysregulated mitochondria (red pathway) can affect myelin and MAG stability. These processes and their interplay may be responsible of myelin and axonal breakdown in MS. Pink box inside myelin depicts the players of a possible vicious cycle between cysteine protease activation and mitochondrial instability in MS-related myelin breakdown. (D) Schematic representation of a possible vicious cycle activated by enhanced myelinic Ca2+ entrance. Primary Ca2+ entrance instigates a parallel activation of mu-type-calpains (calpain-1) and mitochondria degenerative processes. Secondary Ca2+ accumulation due to Na+/Ca2+ exchanger (NCX) degradation and Ca2+ efflux from mitochondria might take part in a tertiary activation of m-type calpains (calpain-2) which can exacerbate lysosomal and mitochondria instability leading to heightened myelin damage.

Automatic matches of the figure's words to Homo sapiens gene names (unchecked): LAMP2, MAG, HLA-DRB1
